Protein: IRAK1 (interleukin 1 receptor associated kinase 1)
Species: Homo sapiens
Database: PhosphoSitePlus regulatory sites
Protein type: EC 2.7.11.1; KINASE; Kinase, protein; Protein kinase, Ser/Thr (non-receptor); Protein kinase, TKL
UniProt: P51617

Modified sites with a known effect (13):
- T66 phosphorylation: CERSGQRtASVLWPW | domain Death | function: molecular association, regulation; protein conformation; phosphorylation | process: transcription, altered; signaling pathway regulation | protein binding: TRAF6 (disrupted); IRAK1 (induced); ACP1 (disrupted) | note: dimerization | PMID 12138165; 18524972
- T100 phosphorylation: LRARDIItAWHPPAP | domain Death | process: transcription, inhibited | PMID 11976320
- S131 phosphorylation: PAEAEAWsPRKLPSS | function: molecular association, regulation; enzymatic activity, induced | process: transcription, induced | protein binding: PIN1 (induced) | PMID 21743479; 27790836
- K134 ubiquitylation: AEAWSPRkLPSSAST | function: protein degradation | process: transcription, induced; signaling pathway regulation | note: activation of TLR9 ligand-induced inflammatory signaling | PMID 18326498; 29038250
- S144 phosphorylation: SSASTFLsPAFPGSQ | function: molecular association, regulation; enzymatic activity, induced | process: transcription, induced | protein binding: PIN1 (induced) | PMID 21743479; 27790836
- S163 phosphorylation: PELGLVPsPASLWPP | function: molecular association, regulation | protein binding: PIN1 (induced) | note: bivalent advantage for Pin1 binding | PMID 27790836
- S173 phosphorylation: SLWPPPPsPAPSSTK | function: molecular association, regulation; enzymatic activity, induced | process: transcription, induced | protein binding: PIN1 (induced) | PMID 21743479; 27790836
- T209 phosphorylation: LCEISRGtHNFSEEL | function: molecular association, regulation; protein conformation; phosphorylation; enzymatic activity, induced | process: signaling pathway regulation | protein binding: PIDD (induced); TRAF6 (induced) | note: induces MAPK and NF-kB signaling pathways by inducing phosphorylation of JNK and ERK; induces phosphorylation at T387 | PMID 14625308; 31511642; 38113335
- S373 phosphorylation: RFAGSSPsQSSMVAR | domain Pkinase | function: enzymatic activity, induced | PMID 29208712
- S375 phosphorylation: AGSSPSQsSMVARTQ | domain Pkinase | function: enzymatic activity, induced | PMID 29208712
- S376 phosphorylation: GSSPSQSsMVARTQT | domain Pkinase | function: enzymatic activity, induced | PMID 29208712
- T381 phosphorylation: QSSMVARtQTVRGTL | domain Pkinase | function: enzymatic activity, induced | PMID 29208712
- T387 phosphorylation: RTQTVRGtLAYLPEE | domain Pkinase | function: molecular association, regulation; phosphorylation; enzymatic activity, induced | process: signaling pathway regulation | protein binding: PIDD (induced); TRAF6 (induced) | note: induces MAPK and NF-kB signaling pathways by inducing phosphorylation of JNK and ERK | PMID 14625308; 31511642; 38113335
